Relations of Homo sapiens GALNT10 in Comparative Toxicogenomics Database, through Pathway Commons
Pathway Commons computed the links between genes from records about chemicals. Many just mean that two genes share a chemical or a treatment in the cited papers.

GALNT10 has its expression controlled by EGF [PMID 24758408]; NOG [PMID 27188386]; TGFB1 [PMID 30165855].
GALNT10 is affected by 17beta-estradiol [PMID 24758408, 30165855]; 2,3,7,8-tetrachlorodibenzodioxine [PMID 15667827, 19933214, 20106945, 21632981]; Arsenic [PMID 18414638]; CGP 52608 [PMID 28238834]; Copper [PMID 24690739]; Enterolactone [PMID 19167446]; N(alpha)-methyl-L-tryptophan [PMID 31054353]; Resveratrol [PMID 19167446]; Vitamin E [PMID 19244175]; acrolein [PMID 32845096]; aflatoxin B1 [PMID 21641981, 27153756]; aristolochic acid A [PMID 33212167]; benzo[a]pyrene [PMID 26238291, 27901495, 32234424]; bisphenol A [PMID 28505145, 31601247]; bleomycin A5 [PMID 21040473]; cisplatin [PMID 27594783]; cobalt dichloride [PMID 19320972]; copper(II) sulfate [PMID 19549813]; coumestrol [PMID 19167446]; cyclosporin A [PMID 20106945, 27989131]; cytarabine [PMID 21198554]; diethylstilbestrol [PMID 36621641]; disulfiram [PMID 24690739]; dorsomorphin [PMID 27188386]; doxorubicin [PMID 29803840].
GALNT10 is affected by entinostat [PMID 27188386]; fonofos [PMID 22847954]; formaldehyde [PMID 23649840]; isoflavones [PMID 17374662]; lead(0) [PMID 19921347]; mercury dibromide [PMID 26272509, 27188386]; methyl methanesulfonate [PMID 23649840]; methylmercury chloride [PMID 28001369]; nickel atom [PMID 24768652]; ozone [PMID 32845096, 35430440]; p-chloromercuribenzoic acid [PMID 27188386]; paracetamol [PMID 26690555, 29067470]; parathion [PMID 22847954]; potassium chromate [PMID 22714537]; propanal [PMID 26079696]; quercetin [PMID 21632981]; temozolomide [PMID 31758290]; terbufos [PMID 22847954]; trichostatin A [PMID 24935251, 26272509, 27188386]; triclosan [PMID 30510588]; urethane [PMID 28818685]; valproic acid [PMID 23179753, 24383497, 25979313, 26272509, 27188386, 28001369 and 1 more]; zoledronic acid [PMID 24714768].
GALNT10 is in a complex with RORA.